Caption: Opto-SOS: Engineering a light-gated switch to drive Ras activation. Left (Input): Activation of the Ras/Erk pathway either by addition of a growth factor or by light in continuous or pulsed mode (time variant inputs). Center (Ras/Erk module): Light drives the heterodimerization of membrane-localized PhyB with a cytoplasmic PIF6-tagged SOScat construct, leading to Ras activation and nuclear translocation of BFP-Erk2; PhyB, PIF6, and Erk are tagged with red, yellow, and blue fluorescent proteins. Right (Output): top, stem cells (PC12 Opto-SOS) differentiate after stimulation with either 100 ng/mL NGF or red light, measured by neurite outgrowth after 24 h; bottom, selective activation of individual modules by the Ras/Erk pathway, PKCβ, or pSTAT3, depending on the mode of light activation (long-time signal or pulsed signal); PKCβ is a member of the canonical MAPK cascade proteins that shows prompt response upon MAPK activation, and STAT3 is member of the STAT family, responding slowly to Ras/Erk signals; adapted with permission from Johnson et al. Copyright Cell, Elsevier.
Paper: The Red Edge: Bilin-Binding Photoreceptors as Optogenetic Tools and Fluorescence Reporters. Kun Tang, et al. Chem Rev. 2021 Dec 22;121(24):14906-14956. PMC8707292, F8
Pathway figure: Red Edge: Bilin-Binding Photoreceptors as Optogenetic Tools and Fluorescence Reporters
